Subunit: BCAR1
Organism: Homo sapiens

Complexes listed under this subunit:
BCAR1 x2 [PDB; PDB:1wyx]
CRK, BCAR1 [KEGG-MEDICUS]
BCAR1 x2, SH2D3C x2 [PDB, hu.MAP3; PDB:3t6g]
c-Abl-CAS-Abi1 complex: ABL1, BCAR1, ABI1 [CORUM; PMID 23740246]
NPHP1-NPHP4-BCAR1 complex: NPHP1, NPHP4, BCAR1 [CORUM; PMID 15661758]
CRK-BCAR1-DOCK1 complex: CRK, BCAR1, DOCK1 [CORUM, Compleat; PMID 11146654]